WRKY33 regulon
Arabidopsis thaliana, AGRIS AtRegNet

Regulator gene: AT2G38470, WRKY DNA-binding protein 33

Activated targets (3):
- SFR6 (AT4G04920), sensitive to freezing 6: direct, PMID 26143252
- NCED3 (AT3G14440), nine-cis-epoxycarotenoid dioxygenase 3: direct, PMID 26076231
- NCED5 (AT1G30100), nine-cis-epoxycarotenoid dioxygenase 5: direct, PMID 26076231
